Caption: Metabolic pathway of propionate defects
Paper: Hypogammaglobulinemia Class G Is Present in Compensated and Decompensated Patients with Propionate Defects, Independent of Their Nutritional Status. Lizbeth Alejandra López-Mejía, et al. Nutrients. 2024 Jun;16(11). PMC11174734, F1
Pathway figure: Hypogammaglobulinemia Class G Is Present in Compensated and Decompensated Patients with Propionate Defects, Independent of Their Nutritional Status
